Reaction: H2O + Cefaclor <-> Substituted beta-amino acid (SABIO-RK)
MetaNetX Reaction: MNXR133588

Moraxella catarrhalis: beta-lactamase (EC 3.5.2.6), bla (Q49095). Source: Characterization of cell-bound papain-soluble beta-lactamases in BRO-1 and BRO-2 producing strains of Moraxella (Branhamella) catarrhalis and Moraxella nonliquefaciens (PMID 1396750).
  - H2O + Cefaclor => Substituted beta-amino acid; rate law Michaelis-Menten; pH 7, 30 °C; kcat/Km(Cefaclor) 1.6e+06 M^-1 s^-1, kcat 69 s^-1, Km(Cefaclor) 4.3e-05 M, concentration(Cefaclor) 2.15e-05 to 0.000215 M
Moraxella catarrhalis: beta-lactamase (EC 3.5.2.6), bla (Q59514). Source: Characterization of cell-bound papain-soluble beta-lactamases in BRO-1 and BRO-2 producing strains of Moraxella (Branhamella) catarrhalis and Moraxella nonliquefaciens (PMID 1396750).
  - Cefaclor + H2O => Substituted beta-amino acid; rate law Michaelis-Menten; pH 7, 30 °C; Km(Cefaclor) 3.4e-05 M, concentration(Cefaclor) 1.8e-05 to 0.00018 M, kcat/Km(Cefaclor) 1.9e+06 M^-1 s^-1, kcat 65 s^-1
Stenotrophomonas maltophilia: beta-lactamase (EC 3.5.2.6).
  - Cefaclor + H2O => Substituted beta-amino acid; rate law Michaelis-Menten; recombinant; pH 7, 25 °C; concentration(Cefaclor) 1.3e-06 to 0.00013 M, kcat 42 ± 1 s^-1, kcat/Km(Cefaclor) 3.2e+06 M^-1 s^-1, Km(Cefaclor) 1.3e-05 ± 1e-06 M
  - H2O + Cefaclor => Substituted beta-amino acid; rate law Michaelis-Menten; recombinant; pH 7, 25 °C; concentration(Cefaclor) 3.1e-06 to 0.00031 M, kcat 16 ± 1 s^-1, Km(Cefaclor) 3.1e-05 ± 3e-06 M, kcat/Km(Cefaclor) 5.2e+05 M^-1 s^-1
Stenotrophomonas maltophilia: beta-lactamase (EC 3.5.2.6), P52700. Source: Probing substrate binding to metallo-beta-lactamase L1 from Stenotrophomonas maltophilia by using site-directed mutagenesis (PMID 11876827).
  - Cefaclor + H2O => Substituted beta-amino acid; rate law Michaelis-Menten; recombinant; pH 7, 25 °C; concentration(Cefaclor) 1.3e-06 to 0.00013 M, kcat 42 ± 1 s^-1, Km(Cefaclor) 1.3e-05 ± 1e-06 M, kcat/Km(Cefaclor) 3.2e+06 M^-1 s^-1
  - H2O + Cefaclor => Substituted beta-amino acid
  - Cefaclor + H2O => Substituted beta-amino acid